Malondialdehyde (part 6 of 8)
Mus musculus, Comparative Toxicogenomics Database, MeSH D008315

- [Cisplatin results in increased lipid oxidation] which results in increased abundance of Malondialdehyde, in Testis (PMID 27815112)
- [Cisplatin results in increased lipid oxidation] which results in increased abundance of Malondialdehyde, in Myocardium (PMID 33952797)
- [citronellal results in increased lipid oxidation] which results in increased abundance of Malondialdehyde, in Hippocampus (PMID 25218989)
- [Colchicine results in increased lipid oxidation] which results in increased abundance of Malondialdehyde, in Ileum (PMID 33002524)
- [Colchicine results in increased lipid oxidation] which results in increased abundance of Malondialdehyde, in Colon (PMID 33002524)
- [Colistin results in increased lipid oxidation] which results in increased abundance of Malondialdehyde, in Lung (PMID 35378205)
- cordycepin inhibits the reaction [[Cisplatin results in increased lipid oxidation] which results in increased abundance of Malondialdehyde], in Kidney (PMID 38014886)
- [Corn Oil results in increased lipid oxidation] which results in increased abundance of Malondialdehyde, in Liver (PMID 36432690)
- corynoline inhibits the reaction [[lipopolysaccharide, E coli O55-B5 results in increased lipid oxidation] which results in increased abundance of Malondialdehyde], in Mammary Glands, Animal, Leukocytes (PMID 34477289)
- corynoline inhibits the reaction [[Zearalenone results in increased lipid oxidation] which results in increased abundance of Malondialdehyde], in Serum (PMID 36161741)
- coumermycin inhibits the reaction [limonin inhibits the reaction [[Arginine results in increased lipid oxidation] which results in increased abundance of Malondialdehyde]], in Pancreas (PMID 34423886)
- coumermycin inhibits the reaction [limonin inhibits the reaction [[Ceruletide results in increased lipid oxidation] which results in increased abundance of Malondialdehyde]], in Pancreas (PMID 34423886)
- [coumermycin results in increased lipid oxidation] which results in increased abundance of Malondialdehyde, in Pancreas (PMID 34423886)
- CP protein inhibits the reaction [[butylbenzyl phthalate results in increased lipid oxidation] which results in increased abundance of Malondialdehyde], in Sertoli Cells, Cells, Cultured (PMID 39921026)
- crocin inhibits the reaction [[Patulin results in increased lipid oxidation] which results in increased abundance of Malondialdehyde], in Liver (PMID 26584762)
- crocin inhibits the reaction [[Patulin results in increased lipid oxidation] which results in increased abundance of Malondialdehyde], in Kidney (PMID 26584762)
- crocin inhibits the reaction [[Zearalenone affects lipid oxidation] which results in increased abundance of Malondialdehyde], in Heart (PMID 26231423)
- cucurbitacin B inhibits the reaction [[Carbon Tetrachloride results in increased lipid oxidation] which results in increased abundance of Malondialdehyde], in Liver (PMID 29250925)
- [cupric chloride results in increased abundance of Copper] promotes the reaction [[[lead acetate results in increased abundance of Lead] which results in increased lipid oxidation] which results in increased abundance of Malondialdehyde], in Neurons, Cell Line, Transformed (PMID 40010429)
- [[cupric chloride results in increased abundance of Copper] which results in increased lipid oxidation] which results in increased abundance of Malondialdehyde, in Neurons, Cell Line, Transformed (PMID 40010429)
- Curcumin inhibits the reaction [[bis(2-ethylhexyl) 2,3,4,5-tetrabromophthalate results in increased lipid oxidation] which results in increased abundance of Malondialdehyde], in Hippocampus (PMID 34784780)
- Curcumin inhibits the reaction [[[Cadmium Chloride results in increased abundance of Cadmium] which results in increased lipid oxidation] which results in increased abundance of Malondialdehyde], in Serum (PMID 31876186)
- Curcumin inhibits the reaction [[Cyclophosphamide results in increased lipid oxidation] which results in increased abundance of Malondialdehyde], in Testis (PMID 34715073)
- Curcumin inhibits the reaction [[deoxynivalenol results in increased lipid oxidation] which results in increased abundance of Malondialdehyde], in Jejunum (PMID 35817260)
- Curcumin inhibits the reaction [[Paraquat results in increased lipid oxidation] which results in increased abundance of Malondialdehyde], in Lung (PMID 25461551)
- [Curcumin results in decreased lipid oxidation] which results in decreased abundance of Malondialdehyde, in Brain (PMID 29571711)
- [Cyclophosphamide results in increased lipid oxidation] which results in increased abundance of Malondialdehyde, in Testis (PMID 34715073)
- [Cyclophosphamide results in increased lipid oxidation] which results in increased abundance of Malondialdehyde, in Ovary (PMID 39952379)
- [Cyclophosphamide results in increased lipid oxidation] which results in increased abundance of Malondialdehyde, in Urinary Bladder (PMID 37690746)
- [Cyclophosphamide results in increased lipid oxidation] which results in increased abundance of Malondialdehyde, in Heart (PMID 38278497)
- [cyfluthrin results in increased lipid oxidation] which results in increased abundance of Malondialdehyde, in Spermatocytes, Cell Line (PMID 36515635)
- [cypermethrin results in increased lipid oxidation] which results in increased abundance of Malondialdehyde, in Liver (PMID 31659573)
- decursin inhibits the reaction [[Streptozocin results in increased lipid oxidation] which results in increased abundance of Malondialdehyde], in Sciatic Nerve (PMID 39299373)
- decursin inhibits the reaction [[Streptozocin results in increased lipid oxidation] which results in increased abundance of Malondialdehyde], in Ganglia, Spinal (PMID 39299373)
- decursin inhibits the reaction [[Streptozocin results in increased lipid oxidation] which results in increased abundance of Malondialdehyde], in Spinal Cord (PMID 39299373)
- Deferoxamine affects the reaction [AADAC protein affects the reaction [[Acetaminophen results in increased lipid oxidation] which results in increased abundance of Malondialdehyde]], in Liver (PMID 39367970)
- Deferoxamine affects the reaction [AADAC protein affects the reaction [[Carbon Tetrachloride results in increased lipid oxidation] which results in increased abundance of Malondialdehyde]], in Liver (PMID 39367970)
- Deferoxamine inhibits the reaction [[Acetaminophen results in increased lipid oxidation] which results in increased abundance of Malondialdehyde], in Liver (PMID 39367970)
- Deferoxamine inhibits the reaction [[Carbon Tetrachloride results in increased lipid oxidation] which results in increased abundance of Malondialdehyde], in Liver (PMID 39367970)
- Deferoxamine inhibits the reaction [[Iron-Dextran Complex results in increased lipid oxidation] which results in increased abundance of Malondialdehyde], in Liver (PMID 34044072)
- [deoxynivalenol results in increased lipid oxidation] which results in increased abundance of Malondialdehyde, in Jejunum (PMID 35817260)
- Dexamethasone inhibits the reaction [[lipopolysaccharide, Escherichia coli O111 B4 results in increased lipid oxidation] which results in increased abundance of Malondialdehyde], in Mammary Glands, Animal (PMID 38729284)
- Dexamethasone inhibits the reaction [[[Lipopolysaccharides co-treated with IL10 protein] results in increased lipid oxidation] which results in increased abundance of Malondialdehyde], in Liver (PMID 37177863)
- Dexamethasone inhibits the reaction [[[Lipopolysaccharides co-treated with IL10 protein] results in increased lipid oxidation] which results in increased abundance of Malondialdehyde], in Lung (PMID 37177863)
- Dexamethasone inhibits the reaction [[Lipopolysaccharides results in increased lipid oxidation] which results in increased abundance of Malondialdehyde], in Spleen (PMID 37177863)
- Dexamethasone inhibits the reaction [[Lipopolysaccharides results in increased lipid oxidation] which results in increased abundance of Malondialdehyde], in Liver (PMID 37177863)
- Dexamethasone inhibits the reaction [[Lipopolysaccharides results in increased lipid oxidation] which results in increased abundance of Malondialdehyde], in Lung (PMID 37177863, 38511873, 38901789)
- Dexamethasone inhibits the reaction [[Paraquat results in increased lipid oxidation] which results in increased abundance of Malondialdehyde], in Lung (PMID 34455893)
- Dexmedetomidine inhibits the reaction [[Lipopolysaccharides results in increased lipid oxidation] which results in increased abundance of Malondialdehyde], in Lung (PMID 38901789)
- Dexrazoxane inhibits the reaction [[Cyclophosphamide results in increased lipid oxidation] which results in increased abundance of Malondialdehyde], in Urinary Bladder (PMID 37690746)
- [Dextran Sulfate results in increased lipid oxidation] which results in increased abundance of Malondialdehyde, in Intestine, Large (PMID 11766996)
- [Dextran Sulfate results in increased lipid oxidation] which results in increased abundance of Malondialdehyde, in Colon (PMID 38764152)
- diallyl disulfide inhibits the reaction [[Ethanol results in increased lipid oxidation] which results in increased abundance of Malondialdehyde], in Liver (PMID 35526736)
- [Dichlorvos results in increased lipid oxidation] which results in increased abundance of Malondialdehyde, in Diaphragm, Muscle Cells, Cells, Cultured (PMID 26814074)
- [Dichlorvos results in increased lipid oxidation] which results in increased abundance of Malondialdehyde, in Liver (PMID 25891459)
- [[Dietary Fats co-treated with bisphenol AF] results in increased lipid oxidation] which results in decreased abundance of Malondialdehyde, in Liver (PMID 36632902)
- [[Dietary Fats co-treated with bisphenol A] results in increased lipid oxidation] which results in decreased abundance of Malondialdehyde, in Liver (PMID 36632902)
- [[Dietary Fats co-treated with bisphenol F] results in increased lipid oxidation] which results in decreased abundance of Malondialdehyde, in Liver (PMID 36632902)
- [[Dietary Fats co-treated with Cholesterol, Dietary co-treated with Dietary Sucrose co-treated with Fructose co-treated with Ethanol] results in increased lipid oxidation] which results in increased abundance of Malondialdehyde, in Liver (PMID 37271273)
- [[Dietary Fats co-treated with Cholesterol, Dietary co-treated with Dietary Sucrose co-treated with Fructose] results in increased lipid oxidation] which results in increased abundance of Malondialdehyde, in Liver (PMID 37271273)
- Dietary Fats promotes the reaction [[Acrylamide results in increased lipid oxidation] which results in increased abundance of Malondialdehyde], in Epididymis, Spermatozoa (PMID 20158387)
- Dietary Fats promotes the reaction [[Acrylamide results in increased lipid oxidation] which results in increased abundance of Malondialdehyde], in Epididymis (PMID 20158387)
- [Dietary Fats results in increased lipid oxidation] which results in increased abundance of Malondialdehyde, in Serum (PMID 36592823)
- [Dietary Fats results in increased lipid oxidation] which results in increased abundance of Malondialdehyde, in Testis (PMID 37952698)
- [Diethylhexyl Phthalate affects lipid oxidation] which results in increased abundance of Malondialdehyde, in Cerebral Cortex (PMID 35818324)
- [Diethylhexyl Phthalate results in increased lipid oxidation] which results in increased abundance of Malondialdehyde, in Testis (PMID 39360521)
- [Diethylhexyl Phthalate results in increased lipid oxidation] which results in increased abundance of Malondialdehyde, in Liver, Hepatocytes, Cell Line (PMID 35500696)
- [Diethylhexyl Phthalate results in increased lipid oxidation] which results in increased abundance of Malondialdehyde, in Kidney (PMID 32500380)
- [Diethylhexyl Phthalate results in increased lipid oxidation] which results in increased abundance of Malondialdehyde, in Liver (PMID 30691201)
- [[Diethylnitrosamine co-treated with Carbon Tetrachloride] results in increased lipid oxidation] which results in increased abundance of Malondialdehyde, in Liver (PMID 38798245)
- [Diethylnitrosamine results in increased lipid oxidation] which results in increased abundance of Malondialdehyde, in Liver (PMID 27553677)
- [Dimethoate results in increased lipid oxidation] which results in increased abundance of Malondialdehyde, in Testis (PMID 26482405)
- [diosbulbin B results in increased lipid oxidation] which results in increased abundance of Malondialdehyde, in Liver (PMID 36807597, 37794747)
- [Diquat results in increased lipid oxidation] which results in increased abundance of Malondialdehyde, in Liver (PMID 32536062)
- DLGAP4 mRNA alternative form inhibits the reaction [[1-Methyl-4-phenylpyridinium results in increased lipid oxidation] which results in increased abundance of Malondialdehyde], in Neurons, Cell Line, Transformed (PMID 37822284)
- [Doxorubicin results in increased lipid oxidation] which results in increased abundance of Malondialdehyde, in Liver (PMID 36811345, 37867446)
- [Doxorubicin results in increased lipid oxidation] which results in increased abundance of Malondialdehyde, in Myocytes, Cardiac (PMID 24902966)
- [Doxorubicin results in increased lipid oxidation] which results in increased abundance of Malondialdehyde, in Kidney (PMID 29064158)
- [Doxorubicin results in increased lipid oxidation] which results in increased abundance of Malondialdehyde, in Urine (PMID 29064158)
- [Doxorubicin results in increased lipid oxidation] which results in increased abundance of Malondialdehyde, in Plasma (PMID 29064158)
- [Doxorubicin results in increased lipid oxidation] which results in increased abundance of Malondialdehyde, in Heart (PMID 34713381, 38573338)
- [Doxorubicin results in increased lipid oxidation] which results in increased abundance of Malondialdehyde, in Myocardium (PMID 34648132)
- Ellagic Acid inhibits the reaction [[sodium arsenate results in increased lipid oxidation] which results in increased abundance of Malondialdehyde], in Testis (PMID 30503583)
- [enilconazole results in increased lipid oxidation] which results in increased abundance of Malondialdehyde, in Liver (PMID 29451352)
- [enilconazole results in increased lipid oxidation] which results in increased abundance of Malondialdehyde, in Serum (PMID 29451352)
- epigallocatechin gallate inhibits the reaction [[sodium arsenite results in increased lipid oxidation] which results in increased abundance of Malondialdehyde], in Cells (PMID 28365685)
- [erastin results in increased lipid oxidation] which results in increased abundance of Malondialdehyde, in Bone Marrow, Mesenchymal Stem Cells, Cells, Cultured (PMID 38727095)
- [[erastin results in increased susceptibility to Doxorubicin] which results in increased lipid oxidation] which results in increased abundance of Malondialdehyde, in Myocardium (PMID 34648132)
- Estradiol inhibits the reaction [[manganese chloride results in increased lipid oxidation] which results in increased abundance of Malondialdehyde], in Brain (PMID 29183790)
- [[Ethanol co-treated with Lipopolysaccharides co-treated with Acetylcysteine] results in increased lipid oxidation] which results in increased abundance of Malondialdehyde, in Liver (PMID 37860953)
- [[Ethanol co-treated with Lipopolysaccharides co-treated with Silymarin] results in increased lipid oxidation] which results in increased abundance of Malondialdehyde, in Liver (PMID 37860953)
- [[Ethanol co-treated with Lipopolysaccharides] results in increased lipid oxidation] which results in increased abundance of Malondialdehyde, in Liver (PMID 37860953)
- Ethanol promotes the reaction [[mephedrone results in increased lipid oxidation] which results in increased abundance of Malondialdehyde], in Frontal Lobe (PMID 26747301)
- Ethanol promotes the reaction [[mephedrone results in increased lipid oxidation] which results in increased abundance of Malondialdehyde], in Hippocampus (PMID 26747301)
- [Ethanol results in increased lipid oxidation] which results in increased abundance of Malondialdehyde, in Liver (PMID 35526736, 37271273, 39988212)
- [[ethylene dichloride co-treated with Ethanol] results in increased lipid oxidation] which results in increased abundance of Malondialdehyde, in Brain (PMID 30664321)
- Famotidine inhibits the reaction [[Indomethacin results in increased lipid oxidation] which results in increased abundance of Malondialdehyde], in Stomach (PMID 38447874)
- Farnesol inhibits the reaction [[Acetaminophen results in increased lipid oxidation] which results in increased abundance of Malondialdehyde], in Liver (PMID 37458150)
- fasudil inhibits the reaction [[Acetaminophen results in increased lipid oxidation] which results in increased abundance of Malondialdehyde], in Liver (PMID 34078832)
- Fatty Acids, Omega-3 inhibits the reaction [[lead acetate results in increased lipid oxidation] which results in increased abundance of Malondialdehyde], in Brain (PMID 35527006)
- Fenofibrate inhibits the reaction [[Cyclophosphamide results in increased lipid oxidation] which results in increased abundance of Malondialdehyde], in Heart (PMID 38278497)
- [ferric oxide results in increased lipid oxidation] which results in increased abundance of Malondialdehyde, in Seminal Vesicles (PMID 28077287)
- [ferric oxide results in increased lipid oxidation] which results in increased abundance of Malondialdehyde, in Prostate (PMID 28077287)
- ferrostatin-1 inhibits the reaction [[1-Methyl-4-phenyl-1,2,3,6-tetrahydropyridine results in increased lipid oxidation] which results in increased abundance of Malondialdehyde], in Brain (PMID 36435477)
- ferrostatin-1 inhibits the reaction [[1-Methyl-4-phenylpyridinium results in increased lipid oxidation] which results in increased abundance of Malondialdehyde], in Dopaminergic Neurons, Cell Line (PMID 36435477)
- ferrostatin-1 inhibits the reaction [[7,8-Dihydro-7,8-dihydroxybenzo(a)pyrene 9,10-oxide results in increased lipid oxidation] which results in increased abundance of Malondialdehyde], in Neurons, Cell Line, Transformed (PMID 39826883)
- ferrostatin-1 inhibits the reaction [[Doxorubicin results in increased lipid oxidation] which results in increased abundance of Malondialdehyde], in Heart (PMID 38573338)
- ferrostatin-1 inhibits the reaction [[monobutyl phthalate results in increased lipid oxidation] which results in increased abundance of Malondialdehyde], in Leydig Cells, Cell Line (PMID 37121744)
- ferrostatin-1 inhibits the reaction [[Sevoflurane results in increased lipid oxidation] which results in increased abundance of Malondialdehyde], in Hippocampus, Neurons, Cell Line, Transformed (PMID 39182851)
- ferulic acid inhibits the reaction [[sodium arsenate results in increased lipid oxidation] which results in increased abundance of Malondialdehyde], in Testis (PMID 30503583)
- ferulic acid inhibits the reaction [[[sodium arsenite results in increased abundance of Arsenic] which results in increased lipid oxidation] which results in increased abundance of Malondialdehyde], in Colon (PMID 38881217)
- [Ficusin results in increased lipid oxidation] which results in increased abundance of Malondialdehyde, in Liver (PMID 39299507)
- Fluorouracil promotes the reaction [[Luteolin results in increased lipid oxidation] which results in increased abundance of Malondialdehyde], in Epithelial Cells, Cell Line, Tumor (PMID 31288002)
- [Fluorouracil results in increased lipid oxidation] which results in increased abundance of Malondialdehyde, in Epithelial Cells, Cell Line, Tumor (PMID 31288002)
- forsythiaside inhibits the reaction [[lipopolysaccharide, Escherichia coli O111 B4 results in increased lipid oxidation] which results in increased abundance of Malondialdehyde], in Mammary Glands, Animal (PMID 38729284)
- FTO protein inhibits the reaction [[Arsenic results in increased lipid oxidation] which results in increased abundance of Malondialdehyde], in Lung (PMID 38723480)
- [Gemcitabine co-treated with olsalazine] inhibits the reaction [[[Diethylnitrosamine co-treated with Carbon Tetrachloride] results in increased lipid oxidation] which results in increased abundance of Malondialdehyde], in Liver (PMID 38798245)
- Gemcitabine inhibits the reaction [[[Diethylnitrosamine co-treated with Carbon Tetrachloride] results in increased lipid oxidation] which results in increased abundance of Malondialdehyde], in Liver (PMID 38798245)
- genipin inhibits the reaction [[[Blood Glucose deficiency co-treated with Oxygen deficiency] results in increased lipid oxidation] which results in increased abundance of Malondialdehyde], in Liver (PMID 28477916)
- [Genistein results in increased lipid oxidation] which results in increased abundance of Malondialdehyde, in Liver (PMID 24967385)
- geraniol inhibits the reaction [[1-Methyl-4-phenyl-1,2,3,6-tetrahydropyridine results in increased lipid oxidation] which results in increased abundance of Malondialdehyde], in Corpus Striatum (PMID 23943375)
- geraniol inhibits the reaction [[[lipopolysaccharide, E coli O55-B5 co-treated with Galactosamine] results in increased lipid oxidation] which results in increased abundance of Malondialdehyde], in Liver (PMID 30550845)
- geraniol inhibits the reaction [[Tetradecanoylphorbol Acetate results in increased lipid oxidation] which results in increased abundance of Malondialdehyde], in Skin (PMID 23399806)
- GHRL protein inhibits the reaction [[Uranyl Nitrate results in increased lipid oxidation] which results in increased abundance of Malondialdehyde], in Osteoblasts, Cell Line (PMID 26529667)
- Glutathione inhibits the reaction [[[sodium arsenite results in increased abundance of Arsenic] which results in increased lipid oxidation] which results in increased abundance of Malondialdehyde], in Serum (PMID 36689145)
- Grape Seed Proanthocyanidins inhibits the reaction [[Sodium Fluoride results in increased lipid oxidation] which results in increased abundance of Malondialdehyde], in Liver (PMID 29743442)
- GSK3B protein affects the reaction [[Cisplatin results in increased lipid oxidation] which results in increased abundance of Malondialdehyde], in Kidney (PMID 38014886)
- Hemin inhibits the reaction [[Cisplatin results in increased lipid oxidation] which results in increased abundance of Malondialdehyde], in Testis (PMID 27815112)
- Hemin inhibits the reaction [[[Lipopolysaccharides co-treated with Galactosamine] results in increased lipid oxidation] which results in increased abundance of Malondialdehyde], in Liver (PMID 35691465)
- hibifolin inhibits the reaction [[Lipopolysaccharides results in increased lipid oxidation] which results in increased abundance of Malondialdehyde], in Lung (PMID 38511873)
- honokiol inhibits the reaction [[Bleomycin results in increased lipid oxidation] which results in increased abundance of Malondialdehyde], in Lung (PMID 32032644)
- HSPA12B protein affects the reaction [Dexmedetomidine inhibits the reaction [[Lipopolysaccharides results in increased lipid oxidation] which results in increased abundance of Malondialdehyde]], in Lung (PMID 38901789)
- HSPA12B protein inhibits the reaction [[Lipopolysaccharides results in increased lipid oxidation] which results in increased abundance of Malondialdehyde], in Lung (PMID 38901789)
- [[HTT gene mutant form results in increased susceptibility to Cadmium Chloride] which results in increased lipid oxidation] which results in increased abundance of Malondialdehyde, in Corpus Striatum, Neurons, Cell Line (PMID 30399392)
- [Hydrogen Peroxide affects lipid oxidation] which results in increased abundance of Malondialdehyde, in RAW 264.7 Cells (PMID 38053484)
- [Hydrogen Peroxide results in increased lipid oxidation] which results in increased abundance of Malondialdehyde, in Neural Stem Cells, Cell Line, Tumor (PMID 25111876)
- [Hydrogen Peroxide results in increased lipid oxidation] which results in increased abundance of Malondialdehyde, in Erythrocytes (PMID 29077241)
- [Hydrogen Peroxide results in increased lipid oxidation] which results in increased abundance of Malondialdehyde, in Osteoblasts, Cell Line (PMID 20981859)
- [[Hypoxanthine co-treated with potassium oxonate] results in increased lipid oxidation] which results in increased abundance of Malondialdehyde, in Serum (PMID 39222901)
- [[Hypoxanthine co-treated with potassium oxonate] results in increased lipid oxidation] which results in increased abundance of Malondialdehyde, in Kidney (PMID 39222901)
- [Idarubicin results in increased lipid oxidation] which results in increased abundance of Malondialdehyde, in Myocytes, Cardiac, Cell Line, Transformed, Intracellular Space (PMID 34787021)
- [IL1B protein results in increased lipid oxidation] which results in increased abundance of Malondialdehyde, in Cartilage, Chondrocytes, Cells, Cultured (PMID 38122922)
- imidacloprid inhibits the reaction [[Cadmium results in increased lipid oxidation] which results in increased abundance of Malondialdehyde], in Liver (PMID 39842396)
- [imidacloprid results in increased lipid oxidation] which results in increased abundance of Malondialdehyde, in Liver (PMID 39842396)
- [Indomethacin results in increased lipid oxidation] which results in increased abundance of Malondialdehyde, in Stomach (PMID 38447874)
- [Irinotecan results in increased lipid oxidation] which results in increased abundance of Malondialdehyde, in Liver (PMID 28454924)
- [Iron-Dextran Complex results in increased lipid oxidation] which results in increased abundance of Malondialdehyde, in Liver (PMID 34044072)
- isoliquiritigenin inhibits the reaction [[Paroxetine results in increased lipid oxidation] which results in increased abundance of Malondialdehyde], in Testis (PMID 36740106)
- isoliquiritigenin inhibits the reaction [[Paroxetine results in increased lipid oxidation] which results in increased abundance of Malondialdehyde], in Epididymis (PMID 36740106)
- [Isoproterenol results in increased lipid oxidation] which results in increased abundance of Malondialdehyde, in Heart (PMID 37016276)
- [Isoproterenol results in increased lipid oxidation] which results in increased abundance of Malondialdehyde, in Serum (PMID 37016276)
- jujuboside A inhibits the reaction [[LEPR mutant form results in increased lipid oxidation] which results in increased abundance of Malondialdehyde], in Liver (PMID 39059604)
- [Kainic Acid results in increased lipid oxidation] which results in increased abundance of Malondialdehyde, in Hippocampus, Neurons, Cell Line (PMID 29208536)
- [lanthanum chloride results in increased lipid oxidation] which results in increased abundance of Malondialdehyde, in Lung (PMID 24142884)
- [lanthanum oxide results in increased lipid oxidation] which results in increased abundance of Malondialdehyde, in Testis (PMID 32741894)
- lavender oil inhibits the reaction [[Malathion results in increased lipid oxidation] which results in increased abundance of Malondialdehyde], in Epididymis (PMID 30409133)
- lavender oil inhibits the reaction [[Malathion results in increased lipid oxidation] which results in increased abundance of Malondialdehyde], in Testis (PMID 30409133)
- [lead acetate results in increased abundance of Lead] promotes the reaction [[[cupric chloride results in increased abundance of Copper] which results in increased lipid oxidation] which results in increased abundance of Malondialdehyde], in Neurons, Cell Line, Transformed (PMID 40010429)
- [[lead acetate results in increased abundance of Lead] which results in increased lipid oxidation] which results in increased abundance of Malondialdehyde, in Neurons, Cell Line, Transformed (PMID 40010429)
- [lead acetate results in increased lipid oxidation] which results in increased abundance of Malondialdehyde, in Liver (PMID 30623991)
- [lead acetate results in increased lipid oxidation] which results in increased abundance of Malondialdehyde, in Brain (PMID 35527006)
- [Lead results in increased lipid oxidation] which results in increased abundance of Malondialdehyde, in Podocytes (PMID 32678766)
- leonurine inhibits the reaction [[lipopolysaccharide, E coli O55-B5 results in increased lipid oxidation] which results in increased abundance of Malondialdehyde], in Plasma (PMID 31005592)
- [LEPR mutant form results in increased lipid oxidation] which results in increased abundance of Malondialdehyde, in Liver (PMID 39059604)
